MNXR149042: cyanoglycoside glucohydrolase

Reaction: D-glucose + Cyanohydrin = Cyanoglycoside + H2O
Mass and charge balanced.
Compounds:
- D-glucose (MNXM1364061; chebi:4167), C6H12O6, charge 0, SMILES OC[C@H]1OC(O)[C@H](O)[C@@H](O)[C@@H]1O
- Cyanohydrin (MNXM728222; keggC:C05712), C2HNO*2, charge 0, SMILES [*]C([*])(O)C#N
- Cyanoglycoside (MNXM7214; chebi:3980), C8H11NO6*2, charge 0, SMILES [*]C([*])(C#N)O[C@@H]1O[C@H](CO)[C@@H](O)[C@H](O)[C@H]1O
- H2O (WATER; mnx:WATER), H2O, charge 0, SMILES [H]O[H]
EC numbers: 3.2.1.21 (beta-glucosidase)

The same reaction in each source database:
- KEGG R04949 (cyanoglycoside glucohydrolase): Cyanoglycoside + H2O <=> Cyanohydrin + D-Glucose
